STRN4: innate immunity interactions
Curated in InnateDB. Organism: Homo sapiens.

- ZNF219 interacts with STRN4 (physical association). anti tag coimmunoprecipitation, epithelial cell, embryonic kidney cell line, PMID 26186194
- ZNF444 interacts with STRN4 (physical association). anti tag coimmunoprecipitation, epithelial cell, embryonic kidney cell line, PMID 26186194